Isradipine
Rattus norvegicus, Comparative Toxicogenomics Database, MeSH D017275

Interactions in context:
- Isradipine inhibits the reaction [CACNA1E protein results in increased transport of Barium] (PMID 11179973)
- omega-conotoxin-MVIIC promotes the reaction [Isradipine inhibits the reaction [CACNA1E protein results in increased transport of Barium]] (PMID 11179973)
- Isradipine inhibits the reaction [Oxidopamine results in increased expression of PENK mRNA] (PMID 18947822)

Effects on cell and tissue processes:
- Isradipine results in increased apoptotic DNA fragmentation, in Thymus Gland (PMID 15964614)
- Isradipine inhibits the reaction [Streptozocin results in increased apoptotic process], in Thymus Gland (PMID 15964614)
- Isradipine results in increased apoptotic process, in Thymus Gland (PMID 15964614)
- Isradipine inhibits the reaction [hippuric acid results in decreased glucose metabolic process], in Kidney Cortex (PMID 1706104)
- Isradipine results in decreased membrane lipid catabolic process, in Brain (PMID 9703206)
- Isradipine results in increased negative regulation of cell population proliferation, in Kidney, Epithelial Cells, Cell Line (PMID 32522578)
- Isradipine results in decreased regulation of blood pressure, in Cardiovascular System (PMID 1838976)
